Organism: Marinobacter aqueolei
Source: RegPrecise 3
Regulator type: Transcription factor
Size: 1 genes in 1 operons
Method: comparative genomics reconstruction; positions are relative to the first gene's start codon

Regulated operons:
- PF02567. Site: TACAGAT-(18)-CACAGTT-(13)-ATCTGTA-(24)-ATCTGTT at -440 (score 16.1). Genes: PF02567 (Maqu_2098): Phenazine biosynthesis PhzC/PhzF protein.

Regulon: YjiR2 regulon
Biological process: Metabolite transport
Regulator family: GntR/MocR
Regulator locus tag: Maqu_2096
Regulog: YjiR2 - Oceanospirillales/Alteromonadales
